Pathway figure: KEGG pathway mapping of CHO global spectral library
Paper: A comprehensive CHO SWATH-MS spectral library for robust quantitative profiling of 10,000 proteins. Kae Hwan Sim, et al. Sci Data. 2020;7:263. PMC7419519, F3
Automatic matches of the figure's words to Homo sapiens gene names (unchecked): SEC62, SEC63, OS9, SVIP, UFD1, 100187907, BAX, EIF2A, ATF6, BCL2, WFS1, CASP12, ATF4, CUL1, RBX1, E2F4, SMC3, SMAD2, SMAD3, STAG1, STAG2, SMAD4, ATR, ATM, GSK3B, MDM2, SKP2, APC, BUB1, BUB3, CDC20, PCNA, CDC25A, PLK1, CDK1, CDK6, CDK4, CDK2, CDK7, CDC6, CDC45, MYT1, CDH1, E2F1, CDC7, DBF4, ORC1, ORC2, ORC3, ORC4, ORC5, ORC6

Caption: KEGG pathway mapping of CHO global spectral library. KEGG pathway analysis was applied to study the protein coverage in the (a) Protein processing in endoplasmic reticulum and (b) Cell cycle pathways. The proteins represented in the CHO global spectral library were boxed in yellow color while those confidently identified in the CHO-K1 SWATH-MS data set were highlighted in red color.
